Regulon: PdxW regulon
Species: Thauera sp. MZ1T
Database: RegPrecise 3
Biological process: Pyridoxine/pyridoxal homeostasis
Effector: Pyridoxal-5-phosphate
Regulator family: GntR/MocR
Regulator locus tag: Tmz1t_1910
Regulog: PdxW - Various betaproteobacteria
Regulator type: Transcription factor
Size: 1 genes in 1 operons
Method: comparative genomics reconstruction; positions are relative to the first gene's start codon

Regulated operons:
- pdxO. Site: CGTGGCTCCAA-(13)-TGTGGCACTAC-(2)-AAGGTACCACC at -93 (score 12.1). Genes: pdxO (Tmz1t_1909): Pyridoxamine 5'-phosphate oxidase-related, FMN-binding.
